OR5AS1 (olfactory receptor, family 5, subfamily AS, member 1)
Signalling relations curated in SPIKE. Organism: Homo sapiens.

Member of: Olfactory receptors-F5 (family)